Reaction: N-Acetyl-O-acetyl-3-nitro-L-tyrosine + methanol = N-Acetyl-O-acetyl-3-nitro-L-tyrosine methyl ester + H2O
Not balanced or not checked.

The same reaction in each source database:
- SABIO-RK: H2O + N-Acetyl-O-acetyl-3-nitro-L-tyrosine methyl ester = Methanol + N-Acetyl-O-acetyl-3-nitro-L-tyrosine

Names: subtilisin
EC numbers: 3.4.21.62 (subtilisin)
Source identifiers: SABIO-RK 13703
MetaNetX MNXR132254
